Chlorophyll biosynthesis (light-independent) in Nostoc punctiforme (strain ATCC 29133 / PCC 73102)

Class: Porphyrin-containing compound metabolism

Member: Light-independent protochlorophyllide reductase subunit B, gene chlB (Npun_R4932), UniProt B2J0C5, EC 1.3.7.7
  chlorophyllide a + oxidized 2[4Fe-4S]-[ferredoxin] + 2 ADP + 2 phosphate = protochlorophyllide a + reduced 2[4Fe-4S]-[ferredoxin] + 2 ATP + 2 H2O [RHEA:28202]
  Cofactors: [4Fe-4S] cluster
  Function: Component of the dark-operative protochlorophyllide reductase (DPOR) that uses Mg-ATP and reduced ferredoxin to reduce ring D of protochlorophyllide (Pchlide) to form chlorophyllide a (Chlide). This reaction is light-independent. The NB-protein (ChlN-ChlB) is the catalytic component of the complex.
  Evidence for the pathway: by sequence model
Member: Light-independent protochlorophyllide reductase iron-sulfur ATP-binding protein, gene chlL (Npun_R4422), UniProt B2IUL7, EC 1.3.7.7
  chlorophyllide a + oxidized 2[4Fe-4S]-[ferredoxin] + 2 ADP + 2 phosphate = protochlorophyllide a + reduced 2[4Fe-4S]-[ferredoxin] + 2 ATP + 2 H2O [RHEA:28202]
  Cofactors: [4Fe-4S] cluster
  Evidence for the pathway: by sequence model
